Relations of Homo sapiens WT1-AS in Comparative Toxicogenomics Database, through Pathway Commons
Pathway Commons computed the links between genes from records about chemicals. Many just mean that two genes share a chemical or a treatment in the cited papers.

WT1-AS is affected by CGP 52608 [PMID 28238834]; S-(1,2-dichlorovinyl)-L-cysteine [PMID 35811015]; aflatoxin B1 [PMID 32234424]; all-trans-retinoic acid [PMID 15498508]; benzo[a]pyrene [PMID 32234424]; lipopolysaccharide [PMID 35811015]; sodium arsenite [PMID 29301061]; tamibarotene [PMID 15498508]; triclosan [PMID 30510588]; uranium atom [PMID 15672453]; valproic acid [PMID 29154799].
WT1-AS is in a complex with RORA.